Enzyme: Deleted entry
EC 3.4.99.17
Class: Hydrolases > Acting on peptide bonds (peptidases) > Endopeptidases of unknown catalytic mechanism (sub-subclass is currently empty)

[Comment]
Deleted entry: peptidoglycan endopeptidase

[History]
EC 3.4.99.17 created 1972, deleted 1992
